Organism: Leptospira interrogans serogroup Icterohaemorrhagiae serovar Lai (strain 56601)

Sub-pathway: AMP from IMP
Step 1 of 2: Adenylosuccinate synthetase, gene purA (LA_1110), UniProt Q8F738, EC 6.3.4.4
  IMP + L-aspartate + GTP = N(6)-(1,2-dicarboxyethyl)-AMP + GDP + phosphate + 2 H(+) [RHEA:15753]
  Cofactors: Mg(2+)
  Location: Cytoplasm
  Function: Plays an important role in the de novo pathway of purine nucleotide biosynthesis. Catalyzes the first committed step in the biosynthesis of AMP from IMP.
  Evidence for the pathway: by sequence model

Pathway: AMP biosynthesis via de novo pathway (purine metabolism) in Leptospira interrogans serogroup Icterohaemorrhagiae serovar Lai (strain 56601).
